Reaction: L-Phenylalanine + Acetyl-CoA <-> Coenzyme A + N-Acetyl-L-phenylalanine (SABIO-RK)